Biomass in an organism that the file does not name
Subsystem of OptFlux repository model iAK692, a genome-scale metabolic model of an organism that the file does not name. It holds 1 reaction.

1. SP0699
   0.8404 protein + 0.123 carbohydrate + 0.0182 lipid + 0.013 RNA + 0.0039 DNA + 0.0016 chlorophyll a + 97 ATP → biomass + 97 ADP + 97 phosphate  (cytosol)